# apyrase
KEGG ortholog K01510
Symbol: ENTPD1_3_8, CD39
EC: 3.6.1.5

Reactions catalysed:
- ATP + H2O <=> ADP + Orthophosphate (R00086)
- ADP + H2O <=> AMP + Orthophosphate (R00122)
- UDP + H2O <=> UMP + Orthophosphate (R00155)
- UTP + H2O <=> UDP + Orthophosphate (R00159)
- GDP + H2O <=> GMP + Orthophosphate (R00328)
- GTP + H2O <=> GDP + Orthophosphate (R00335)
- CDP + H2O <=> CMP + Orthophosphate (R00514)
- CTP + H2O <=> CDP + Orthophosphate (R00569)
- ITP + H2O <=> IDP + Orthophosphate (R00719)
- IDP + H2O <=> IMP + Orthophosphate (R00961)
- dTDP + H2O <=> dTMP + Orthophosphate (R02092)
- dTTP + H2O <=> dTDP + Orthophosphate (R02095)

Pathways:
- Purine metabolism (map00230)
- Pyrimidine metabolism (map00240)
- Metabolic pathways (map01100)
- Biosynthesis of secondary metabolites (map01110)
- Nucleotide metabolism (map01232)
- Epstein-Barr virus infection (map05169)

Diseases:
- Hereditary spastic paraplegia (H00266)

Functional classification:
- KEGG Orthology (KO) > Brite Hierarchies > Protein families: signaling and cellular processes > CD molecules
- Enzymes > 3. Hydrolases > 3.6  Acting on acid anhydrides > 3.6.1  In phosphorus-containing anhydrides > 3.6.1.5  apyrase
- CD molecules > Proteins

Genes in model organisms:
- Homo sapiens (human): ENTPD8, ENTPD1, ENTPD3
- Mus musculus (house mouse): Entpd1, Entpd3, Entpd8
- Arabidopsis thaliana (thale cress): AT1G14230, AT1G14240, AT1G14250, AT2G02970
- Rattus norvegicus (rat): Entpd3, Entpd8, Entpd1
- Danio rerio (zebrafish): entpd3, entpd8, entpd1
- Oryza sativa japonica (Japanese rice): 4332967, 4345665

Cross-references:
- GO: 0043262

References:
- Maliszewski CR et al. The CD39 lymphoid cell activation antigen. Molecular cloning and structural characterization. J Immunol 153:3574-83 (1994) PMID:7930580
